DTYL (cpd00551) in ModelSEED biochemistry

formula C4H6O2, charge 0, mass 86.0; SMILES CC(=O)C(C)=O; InChIKey QSJXEFYPDANLFS-UHFFFAOYSA-N

Synonyms: 2,3-Butadione; 2,3-Butanedione; 2,3-Diketobutane; 2,3-Dioxobutane; 2,3-butandione; 2,3-butanedione; 2,3-diketobutane; 2,3-dioxobutane

KEGG C00741; MetaCyc DIACETYL; ChEBI 16583; BiGG diact

Formed in:
- NAD + ACTN <=> NADH + H+ + DTYL (rxn01685, EC 1.1.1.-, 1.1.1.304)
- NADP + ACTN <=> NADPH + H+ + DTYL (rxn02049, EC 1.1.1.-, 1.1.1.5)
- O2 + ALCTT <=> CO2 + DTYL (rxn11219)
- DTYL [inside] <=> DTYL [outside] (rxn11325)
- NAD + (R)-Acetoin <=> NADH + H+ + DTYL (rxn15373, EC 1.1.1.303)
- H+ + (S)-2-Acetolactate + Acceptor <=> CO2 + DTYL + Donor-H2 (rxn24129)
- NADP + (R)-Acetoin <=> NADPH + H+ + DTYL (rxn39370)
- A + (S)-2-Acetolactate <=> CO2 + DTYL + AH2 (rxn40288)